Reaction: NAD+ + 1,2,3-Hexanetriol <-> Unknown + NADH + H+ (SABIO-RK)

Ovis aries: L-iditol 2-dehydrogenase (EC 1.1.1.14), SORD (P07846). Source: Substrate specificity of sheep liver sorbitol dehydrogenase (PMID 9461546).
  - NAD+ + 1,2,3-Hexanetriol => Unknown + NADH + H+; tissue liver; pH 7.4, 23.5 °C; kcat/Km(1,2,3-Hexanetriol) 4700 M^-1 s^-1, concentration(1,2,3-Hexanetriol) 0.0032 to 0.08 M, concentration(NAD+) 0.001 M, Km(1,2,3-Hexanetriol) 0.016 M, kcat 0.075 s^-1
  - 1,2,3-Hexanetriol + NAD+ => H+ + NADH + Unknown; tissue liver; pH 9.9, 23.5 °C; concentration(NAD+) 0.001 M, kcat 0.63 s^-1, kcat/Km(1,2,3-Hexanetriol) 5.3e+04 M^-1 s^-1, Km(1,2,3-Hexanetriol) 0.012 M, concentration(1,2,3-Hexanetriol) 0.0024 to 0.06 M